AVIL (Homo sapiens): relations recorded in Comparative Toxicogenomics Database

AVIL is affected by (+)-catechin [PMID 24763279]; 17beta-estradiol [PMID 31614463]; 2,2',4,4',5,5'-hexachlorobiphenyl [PMID 23146750]; 2,2',5,5'-tetrachlorobiphenyl [PMID 36804509]; 2,3,7,8-tetrachlorodibenzodioxine [PMID 11007951, 33387578, 34747641]; 2-palmitoylglycerol [PMID 37199045]; Aflatoxin B2 alpha [PMID 30157460]; Arsenic Trioxide [PMID 20458559]; BKM120 [PMID 36139627]; Copper [PMID 20971185]; acrylamide [PMID 32763439]; aflatoxin B1 [PMID 27153756]; all-trans-retinoic acid [PMID 23724009]; aristolochic acid A [PMID 33212167]; benzo[a]pyrene [PMID 27901495]; benzo[e]pyrene [PMID 30157460]; cadmium atom [PMID 24376830]; cisplatin [PMID 27392435]; copper(II) sulfate [PMID 19549813]; methapyrilene [PMID 30157460]; naphthoquinone [PMID 23811387]; nickel atom [PMID 25583101]; ochratoxin A [PMID 22124623]; pentanal [PMID 26079696]; rotenone [PMID 29955902].
AVIL is affected by silicon dioxide [PMID 25895662]; sodium dichromate [PMID 17685462]; sotorasib [PMID 36139627]; sunitinib [PMID 31533062]; trametinib [PMID 36139627].